Reaction: H2O + NADP+ + Decanal <-> H+ + NADPH + Decanoate (SABIO-RK)

Homo sapiens: aldehyde dehydrogenase [NAD(P)+] (EC 1.2.1.5), ALDH3A1 (P30838). Source: Human aldehyde dehydrogenase 3A1 (ALDH3A1): biochemical characterization and immunohistochemical localization in the cornea (PMID 12943535).
  H2O + NADP+ + Decanal => Decanoate + H+ + NADPH; tissue corneal epithelium; rate law Michaelis-Menten; recombinant; pH 8, 25 °C; Vmax 8.917e-06 ± 4.333e-07 mol s^-1 g^-1, concentration(NADP+) 0.0025 M, Km(Decanal) 8e-07 ± 2e-07 M, concentration(Decanal) 0 to 8e-06 M